# 5-epi-Valiolone 7-phosphate + NADH + H+ <=> 5-epi-Valiolol 7-phosphate + NAD+
KEGG reaction R11243

## Equation
5-epi-Valiolone 7-phosphate + NADH + H+ <=> 5-epi-Valiolol 7-phosphate + NAD+

## Compounds
- NAD+ (C00003, C21H28N7O14P2)
- NADH (C00004, C21H29N7O14P2)
- H+ (C00080, H)
- 5-epi-Valiolone 7-phosphate (C17693, C7H13O9P)
- 5-epi-Valiolol 7-phosphate (C21204, C7H15O9P)

## Substrate-product pairs
- NAD+ / NADH (RC00001)
- 5-epi-Valiolone 7-phosphate / 5-epi-Valiolol 7-phosphate (RC00154)

## Pathways
- Acarbose and validamycin biosynthesis (map00525)
- Metabolic pathways (map01100)
- Biosynthesis of secondary metabolites (map01110)

## Modules
- Acarbose biosynthesis, sedoheptulopyranose-7P => acarbose (M00814)

## Enzymes
- (EC 1.1.1.-)

## Orthologs
- 2-epi-valiolone-7-phosphate 1-reductase (acbL, K20424)
